Reaction: 2 3 Dihydroxy 2 3 dihydrophenylacetyl CoA = 3-hydroxyphenylacetyl-CoA + H2O
Not balanced or not checked.
Compounds:
- 2 3 Dihydroxy 2 3 dihydrophenylacetyl CoA (MNXM148613; biggM:3dhphaccoa)
- 3-hydroxyphenylacetyl-CoA (MNXM36544; chebi:189556), C29H38N7O18P3S, charge -4, SMILES CC(C)(COP(=O)([O-])OP(=O)([O-])OC[C@H]1O[C@@H](N2C=NC3=C2N=CN=C3N)[C@H](O)[C@@H]1OP(=O)([O-])[O-])[C@@H](O)C(=O)NCCC(=O)NCCSC(=O)CC1=CC=CC(O)=C1
- H2O (WATER; mnx:WATER), H2O, charge 0, SMILES [H]O[H]

The same reaction in each source database:
- BiGG: H2O H2O + 3 Hydroxyphenylacetyl CoA C29H42N7O18P3S = 2 3 Dihydroxy 2 3 dihydrophenylacetyl CoA C29H40N7O19P3S

Names: dihydrophenylacetyl CoA Hydratase

Source identifiers: BiGG 3DHPACCOAH
MetaNetX MNXR153924
